The RDD Na+(Li+)(K+)/H+ Antiporter (RDD) Family (TC 2.A.133)
============================================================

Transporter Classification Database family. Class 2: Electrochemical Potential-driven Transporters; subclass 2.A: Porters (uniporters, symporters, antiporters).

The RDD Na+(Li+)(K+)/H+ Antiporter (RDD) Family The arginine-aspartate-aspartate (RDD) family, representing a category of transmembrane proteins containing one highly conserved arginine and two aspartates (RDD) are wide spread in Nature. Shao et al. 2018 characterized a member of this family from the moderate halophile Halobacillus andaensis NEAU-ST10-40T and reported that it functions as a novel Na+(Li+, K+)/H+ antiporter. The highly conserved arginine and aspartate residues are important for the protein's cation-transporting activity. In fact, D154, R124, R129, and D158 are indispensable for Na+(Li+, K+)/H+ antiport activity whereas neither R35 nor D42 is required for activity (Shao et al. 2018).